Nipa2 (MGI:MGI:1913918)
GO-CAM causal activity model. Organism: Mus musculus.

Annotated activities:
- Nipa2 has protein binding; input Fam241b [physical interaction: PMID 11591653]